sinapine
Homo sapiens, Comparative Toxicogenomics Database, MeSH C005685

Effects on cell and tissue processes:
- [Ribavirin affects amine metabolic process] which results in increased abundance of sinapine, in Lung, Cell Line, Tumor (PMID 36529159)
